Organism: Homo sapiens

Receptors in cell-cell communication lists:
- ITGAV (Integrin alpha-V): listed by CellTalkDB, Cellinker (via LIANA), ConnectomeDB2025, EMBRACE (via LIANA), LIANA consensus, LRdb, NicheNet v2, OmniPath ligrecextra, Ramilowski 2015, iTALK; literature supported; PMID 11959660, 10196194, 28846069
- ITGB5 (Integrin beta-5): listed by CellTalkDB, EMBRACE (via LIANA), LIANA consensus, LRdb, NicheNet v2, OmniPath ligrecextra, Ramilowski 2015, iTALK; putative; PMID 32196115
- ITGB3 (Integrin beta-3): listed by ConnectomeDB2025, LIANA consensus, NicheNet v2, connectomeDB2020; secreted ligand; inferred from the human pair; PMID 28846069, 10196194
- ITGAV+ITGB3: listed by Baccin 2019 (via LIANA), ICELLNET v2; Cell adhesion; PMID 28846069
- ITGA5 (Integrin alpha-5): listed by NicheNet v2
- ITGA5+ITGB1: listed by Baccin 2019 (via LIANA)
- ITGAL (Integrin alpha-L): listed by ConnectomeDB2025; inferred from the human pair; PMID 19008446
- ITGB1 (Integrin beta-1): listed by NicheNet v2
- ITGB2 (Integrin beta-2): listed by ConnectomeDB2025; PMID 22447028

Ligand: EDIL3
Protein name: EGF-like repeat and discoidin I-like domain-containing protein 3